BCAP31 (Homo sapiens): relations recorded in Comparative Toxicogenomics Database
This database curates links between chemicals and genes. Its gene-to-gene pairs are inferred by rule, often only because both genes are linked to the same chemical, so the cited papers may not show a direct effect.

BCAP31 has its expression controlled by FGF2 [PMID 37664457]; INS [PMID 28628672].
BCAP31 is affected by 2,2',4,4'-Tetrabromodiphenyl ether [PMID 31675489]; 2,4,6-tribromophenol [PMID 31675489]; 2,4-dibromophenyl 2,4,6-tribromophenyl ether [PMID 31675489]; 3,3',5,5'-tetrabromobisphenol A [PMID 31675489]; 3-isobutyl-1-methyl-7H-xanthine [PMID 28628672]; FR900359 [PMID 37730182]; Resveratrol [PMID 19371625]; Vitamin E [PMID 19244175]; acrylamide [PMID 32763439]; all-trans-retinoic acid [PMID 33167477]; aminoglutethimide [PMID 26102013]; benzo[a]pyrene [PMID 27901495]; benzo[e]pyrene [PMID 30157460]; bisphenol A [PMID 21786754, 25181051, 26794494, 30903817, 31675489, 33670352 and 1 more]; bisphenol F [PMID 28628672]; cisplatin [PMID 27392435]; decabromodiphenyl ether [PMID 31675489]; dexamethasone [PMID 28628672]; diazinon [PMID 22964155]; doxorubicin [PMID 29803840]; indometacin [PMID 28628672]; isotretinoin [PMID 20436886]; ivermectin [PMID 32959892]; lead(0) [PMID 22313790]; methapyrilene [PMID 30157460].
BCAP31 is affected by ribonucleotide; sunitinib [PMID 31533062]; valproic acid [PMID 23179753, 27188386, 29154799].